Organism: Escherichia coli O17:K52:H18 (strain UMN026 / ExPEC)

Member: Phosphoglycerol transferase I, gene mdoB (ECUMN_4982), UniProt B7NH28, EC 2.7.8.20
  a phosphatidylglycerol + a membrane-derived-oligosaccharide D-glucose = a 1,2-diacyl-sn-glycerol + a membrane-derived-oligosaccharide 6-(glycerophospho)-D-glucose.
  Location: Cell inner membrane; Multi-pass membrane protein
  Evidence for the pathway: by sequence model
Member: Glucans biosynthesis protein C, gene mdoC (ECUMN_1221), UniProt B7NAS2, EC 2.1.-.-
  Location: Cell membrane; Multi-pass membrane protein
  Function: Necessary for the succinyl substitution of periplasmic glucans. Could catalyze the transfer of succinyl residues from the cytoplasmic side of the membrane to the nascent glucan backbones on the periplasmic side of the membrane.
  Evidence for the pathway: by sequence model
Member: Glucans biosynthesis protein G, gene mdoG (ECUMN_1224), UniProt B7NAS5
  Location: Periplasm
  Function: Involved in the biosynthesis of osmoregulated periplasmic glucans (OPGs).
  Evidence for the pathway: by sequence model

Pathway: osmoregulated periplasmic glucan (OPG) biosynthesis (glycan metabolism) in Escherichia coli O17:K52:H18 (strain UMN026 / ExPEC).
